Organism: Homo sapiens

Ligands in cell-cell communication lists:
- ANXA1 (Annexin A1): listed by Baccin 2019 (via LIANA), CellChatDB (via LIANA), CellChatDB v2, CellPhoneDB (via LIANA), CellPhoneDB v5, CellTalkDB, Cellinker (via LIANA), ConnectomeDB2025, EMBRACE (via LIANA), HPMR (via LIANA), ICELLNET v2, LIANA consensus, LRdb, NicheNet v1, NicheNet v2, OmniPath ligrecextra, Pavlicev 2017, Ramilowski 2015, Raredon 2019, connectomeDB2020, iTALK; ANNEXIN signalling; secreted signaling; Signaling by Annexin; ligand-receptor; plasma membrane; secreted ligand; literature supported; stimulation; Chemotaxis; PMID 23230437, 10882119, 12560218, 16189514, 15187149
- SAA1 (Serum amyloid A-1 protein): listed by Baccin 2019 (via LIANA), CellTalkDB, Cellinker (via LIANA), LIANA consensus, LRdb, NicheNet v1, NicheNet v2, OmniPath ligrecextra, Ramilowski 2015, iTALK; literature supported; predicted; PMID 10753626
- GNAI2 (Guanine nucleotide-binding protein G(i) subunit alpha-2): listed by CellTalkDB, Cellinker (via LIANA), EMBRACE (via LIANA), LIANA consensus, LRdb, OmniPath ligrecextra, Ramilowski 2015, connectomeDB2020, iTALK; plasma membrane ligand; literature supported; PMID 8663057, 16189514
- TAFA4 (Chemokine-like protein TAFA-4): listed by CellChatDB v2, CellPhoneDB v5, ConnectomeDB2025, LIANA consensus, NicheNet v2, OmniPath ligrecextra, connectomeDB2020; TAFA signalling; secreted signaling; Signaling by TAFA; ligand-receptor; secreted ligand; PMID 35712659, 25109685
- CTSG (Cathepsin G): listed by CellChatDB v2, CellPhoneDB v5, ConnectomeDB2025, OmniPath ligrecextra, Pavlicev 2017; CTSG signalling; secreted signaling; Signaling by Cathepsin; ligand-receptor; PMID 26516201, 15210802
- FAM3D (Protein FAM3D): listed by ConnectomeDB2025, LIANA consensus, NicheNet v2, connectomeDB2020; secreted ligand; PMID 29853563
- AGT (Angiotensinogen): listed by NicheNet v1; predicted
- APLN (Apelin): listed by NicheNet v1; predicted
- APP (Amyloid-beta precursor protein): listed by NicheNet v1; predicted
- C3 (Complement C3): listed by NicheNet v1; predicted
- C5 (Complement C5): listed by NicheNet v1; predicted
- CCL19 (C-C motif chemokine 19): listed by NicheNet v1; predicted
- CCL20 (C-C motif chemokine 20): listed by NicheNet v1; predicted
- CCL21 (C-C motif chemokine 21): listed by NicheNet v1; predicted
- CCL25 (C-C motif chemokine 25): listed by NicheNet v1; predicted
- CCL27 (C-C motif chemokine 27): listed by NicheNet v1; predicted
- CCL28 (C-C motif chemokine 28): listed by NicheNet v1; predicted
- CCL5 (C-C motif chemokine 5): listed by NicheNet v1; predicted
- CORT (Cortistatin): listed by NicheNet v1; predicted
- CXCL10 (C-X-C motif chemokine 10): listed by NicheNet v1; predicted
- CXCL11 (C-X-C motif chemokine 11): listed by NicheNet v1; predicted
- CXCL12 (Stromal cell-derived factor 1): listed by NicheNet v1; predicted
- CXCL13 (C-X-C motif chemokine 13): listed by NicheNet v1; predicted
- CXCL16 (C-X-C motif chemokine 16): listed by NicheNet v1; predicted
- CXCL2 (C-X-C motif chemokine 2): listed by NicheNet v1; predicted
- CXCL3 (C-X-C motif chemokine 3): listed by NicheNet v1; predicted
- CXCL5 (C-X-C motif chemokine 5): listed by NicheNet v1; predicted
- CXCL6 (C-X-C motif chemokine 6): listed by NicheNet v1; predicted
- CXCL9 (C-X-C motif chemokine 9): listed by NicheNet v1; predicted
- Chenodeoxycholic acid: listed by MetaLinksDB; metabolite inhibition
- Deoxycholic acid: listed by MetaLinksDB; metabolite inhibition
- GAL (Galanin peptides): listed by NicheNet v1; predicted
- Guanosine diphosphate: listed by MetaLinksDB; metabolite binding; score 900
- HEBP1 (Heme-binding protein 1): listed by NicheNet v1; predicted
- INSL5 (Insulin-like peptide INSL5): listed by NicheNet v1; predicted
- KNG1 (Kininogen-1): listed by NicheNet v1; predicted
- Lipoxin A4: listed by MetaLinksDB; metabolite activation; score 915
- NMS (Neuromedin-S): listed by NicheNet v1; predicted
- NMU (Neuromedin-U): listed by NicheNet v1; predicted
- NPB (Neuropeptide B): listed by NicheNet v1; predicted
- NPW (Neuropeptide W): listed by NicheNet v1; predicted
- NPY (Pro-neuropeptide Y): listed by NicheNet v1; predicted
- PDYN (Proenkephalin-B): listed by NicheNet v1; predicted
- PENK (Proenkephalin-A): listed by NicheNet v1; predicted
- PF4 (Platelet factor 4): listed by NicheNet v1; predicted
- PMCH (Pro-MCH): listed by NicheNet v1; predicted
- PNOC (Prepronociceptin): listed by NicheNet v1; predicted
- POMC (Pro-opiomelanocortin): listed by NicheNet v1; predicted
- PPBP (Platelet basic protein): listed by NicheNet v1; predicted
- PPY (Pancreatic polypeptide prohormone): listed by NicheNet v1; predicted
- PYY (Peptide YY): listed by NicheNet v1; predicted
- RLN3 (Relaxin-3): listed by NicheNet v1; predicted
- SST (Somatostatin): listed by NicheNet v1; predicted

Receptor: FPR1
Protein name: N-formyl peptide receptor 1